One subsystem of iSF_1195, a genome-scale metabolic model of Shigella flexneri 2a str. 301: 52 reactions and 14 genes.

1. Acyl-CoA dehydrogenase (butanoyl-CoA), EC 1.3.99.3, 1.3.8.1, 1.3.99.-, 1.3.3.6, 1.3.8.7
   Butanoyl-CoA + FAD ⇌ Crotonoyl-CoA + FADH2  (cytosol)
   Genes: yafH [SF0271]
   Rhea 24006, 30733; KEGG R01175; MetaNetX MNXR95302

2. 3-hydroxyacyl-CoA dehydratase (3-hydroxybutanoyl-CoA), EC 4.2.1.150, 4.2.1.17, 4.2.1.55
   (S)-3-Hydroxybutanoyl-CoA ⇌ Crotonoyl-CoA + H2O  (cytosol)
   Genes: fadB [SF3922] or fadJ [SF2419]
   Rhea 26559, 26558; KEGG R03026; MetaNetX MNXR97883

3. Acyl-CoA dehydrogenase (hexanoyl-CoA), EC 1.3.99.3
   FAD + Hexanoyl-CoA (n-C6:0CoA) ⇌ FADH2 + Trans-Hex-2-enoyl-CoA  (cytosol)
   Genes: yafH [SF0271]
   MetaNetX MNXR95303

4. 3-hydroxyacyl-CoA dehydratase (3-hydroxyhexanoyl-CoA), EC 4.2.1.17, 4.2.1.74
   (S)-3-Hydroxyhexanoyl-CoA ⇌ H2O + Trans-Hex-2-enoyl-CoA  (cytosol)
   Genes: fadB [SF3922] or fadJ [SF2419]
   Rhea 30548, 30547; KEGG R04749; MetaNetX MNXR97886

5. Acyl-CoA dehydrogenase (octanoyl-CoA), EC 1.3.99.3, 1.3.99.-, 1.3.3.6, 1.3.8.8, 1.3.8.7
   FAD + Octanoyl-CoA (n-C8:0CoA) ⇌ FADH2 + Trans-Oct-2-enoyl-CoA  (cytosol)
   Genes: yafH [SF0271]
   Rhea 48182, 30945; KEGG R03777; MetaNetX MNXR95304

6. 3-hydroxyacyl-CoA dehydratase (3-hydroxyoctanoyl-CoA), EC 4.2.1.17, 4.2.1.74
   (S)-3-Hydroxyoctanoyl-CoA ⇌ H2O + Trans-Oct-2-enoyl-CoA  (cytosol)
   Genes: fadB [SF3922] or fadJ [SF2419]
   Rhea 31202, 31200; KEGG R04746; MetaNetX MNXR97888

7. Acyl-CoA dehydrogenase (decanoyl-CoA), EC 1.3.99.3
   Decanoyl-CoA (n-C10:0CoA) + FAD ⇌ Trans-Dec-2-enoyl-CoA + FADH2  (cytosol)
   Genes: yafH [SF0271]
   MetaNetX MNXR95298

8. 3-hydroxyacyl-CoA dehydratase (3-hydroxydecanoyl-CoA), EC 4.2.1.17, 4.2.1.74
   (S)-3-Hydroxydecanoyl-CoA ⇌ Trans-Dec-2-enoyl-CoA + H2O  (cytosol)
   Genes: fadB [SF3922] or fadJ [SF2419]
   Rhea 31193, 31191; KEGG R04744; MetaNetX MNXR97889

9. Acyl-CoA dehydrogenase (dodecanoyl-CoA), EC 1.3.99.3, 1.3.99.-, 1.3.3.6, 1.3.8.8, 1.3.8.7
   Dodecanoyl-CoA (n-C12:0CoA) + FAD ⇌ Trans-Dodec-2-enoyl-CoA + FADH2  (cytosol)
   Genes: yafH [SF0271]
   Rhea 47298, 47296; KEGG R03857; MetaNetX MNXR95299

10. 3-hydroxyacyl-CoA dehydratase (3-hydroxydodecanoyl-CoA), EC 4.2.1.17, 4.2.1.74
   (S)-3-Hydroxydodecanoyl-CoA ⇌ Trans-Dodec-2-enoyl-CoA + H2O  (cytosol)
   Genes: fadB [SF3922] or fadJ [SF2419]
   Rhea 31078, 31075; KEGG R04170; MetaNetX MNXR97890

11. Acyl-CoA dehydrogenase (tetradecanoyl-CoA), EC 1.3.99.3, 1.3.8.9, 1.3.99.-, 1.3.3.6, 1.3.8.8, 1.3.8.7
   FAD + Tetradecanoyl-CoA (n-C14:0CoA) ⇌ FADH2 + Trans-Tetradec-2-enoyl-CoA  (cytosol)
   Genes: yafH [SF0271]
   Rhea 28361, 28358; KEGG R03990; MetaNetX MNXR95300

12. 3-cis-2-trans-enoyl-CoA isomerase, EC 5.3.3.8
   Tetradecenoyl-CoA (n-C14:1CoA) ⇌ Trans-Tetradec-2-enoyl-CoA  (cytosol)
   Genes: fadB [SF3922]
   MetaNetX MNXR96940

13. 3-hydroxyacyl-CoA dehydratase (3-hydroxytetradecanoyl-CoA), EC 4.2.1.17, 4.2.1.74
   (S)-3-Hydroxytetradecanoyl-CoA ⇌ H2O + Trans-Tetradec-2-enoyl-CoA  (cytosol)
   Genes: fadB [SF3922] or fadJ [SF2419]
   Rhea 31173, 31171; KEGG R04740; MetaNetX MNXR97891

14. Acyl-CoA dehydrogenase (octadecanoyl-CoA)
   FAD + Stearoyl-CoA (n-C18:0CoA) ⇌ FADH2 + Trans-Octadec-2-enoyl-CoA  (cytosol)
   Genes: yafH [SF0271]
   Rhea 40846, 47240; MetaNetX MNXR95317

15. 3-cis-2-trans-enoyl-CoA isomerase, EC 5.3.3.8
   Octadecenoyl-CoA (n-C18:1CoA) ⇌ Trans-Octadec-2-enoyl-CoA  (cytosol)
   Genes: fadB [SF3922]
   MetaNetX MNXR96942

16. 3-hydroxyacyl-CoA dehydratase (3-hydroxyoctadecanoyl-CoA), EC 4.2.1.134, 4.2.1.17
   (S)-3-Hydroxyoctadecanoyl-CoA ⇌ H2O + Trans-Octadec-2-enoyl-CoA  (cytosol)
   Genes: fadB [SF3922] or fadJ [SF2419]
   MetaNetX MNXR97893

17. 3-cis-2-trans-enoyl-CoA isomerase, EC 5.3.3.8
   Hexadecenoyl-CoA (n-C16:1CoA) ⇌ Trans-Hexadec-2-enoyl-CoA  (cytosol)
   Genes: fadB [SF3922]
   MetaNetX MNXR96941

18. Acyl-CoA dehydrogenase (hexadecanoyl-CoA), EC 1.3.99.3, 1.3.8.9, 1.3.99.-, 1.3.3.6, 1.3.8.8, 1.3.8.7
   FAD + Palmitoyl-CoA (n-C16:0CoA) ⇌ FADH2 + Trans-Hexadec-2-enoyl-CoA  (cytosol)
   Genes: yafH [SF0271]
   Rhea 43449, 30748; KEGG R01279; MetaNetX MNXR95301

19. 3-hydroxyacyl-CoA dehydratase (3-hydroxyhexadecanoyl-CoA), EC 4.2.1.17, 4.2.1.74
   (S)-3-Hydroxyhexadecanoyl-CoA ⇌ H2O + Trans-Hexadec-2-enoyl-CoA  (cytosol)
   Genes: fadB [SF3922] or fadJ [SF2419]
   Rhea 31163, 31166; KEGG R04738; MetaNetX MNXR97892

20. 3-cis-2-trans-enoyl-CoA isomerase, EC 5.3.3.8
   Tetradecenoyl-CoA (n-C14:1CoA) → Trans-Tetradec-2-enoyl-CoA  (cytosol)
   Genes: fadB [SF3922]
   MetaNetX MNXR96940

21. 3-cis-2-trans-enoyl-CoA isomerase, EC 5.3.3.8
   Hexadecenoyl-CoA (n-C16:1CoA) → Trans-Hexadec-2-enoyl-CoA  (cytosol)
   Genes: fadB [SF3922]
   MetaNetX MNXR96941

22. 3-cis-2-trans-enoyl-CoA isomerase, EC 5.3.3.8
   Octadecenoyl-CoA (n-C18:1CoA) → Trans-Octadec-2-enoyl-CoA  (cytosol)
   Genes: fadB [SF3922]
   MetaNetX MNXR96942

23. Acetyl-CoA carboxylase, EC 6.4.1.2
   Acetyl-CoA + ATP + Bicarbonate → ADP + H+ + Malonyl CoA + Phosphate  (cytosol)
   Genes: accA [SF0175] and accD [SF2392] and accB [SF3293] and accC [SF3294]
   Rhea 11308, 11311; KEGG R00742; MetaNetX MNXR95219

24. Malonyl-CoA-ACP transacylase, EC 2.3.1.85, 2.3.1.86, 2.3.1.0, 2.3.1.39, 2.3.1.-
   Acyl carrier protein + Malonyl CoA ⇌ CoA + Malonyl-[acyl-carrier protein]  (cytosol)
   Genes: acpP [SF1098] and fabD [SF1096]
   KEGG R01626; MetaNetX MNXR101421

25. Beta-ketoacyl-ACP synthase, EC 2.3.1.180, 2.3.1.85, 2.3.1.86, 2.3.1.179, 2.3.1.-, 2.3.1.41
   Acetyl-ACP + H+ + Malonyl-[acyl-carrier protein] → Acyl carrier protein + Acetoacetyl-ACP + CO2  (cytosol)
   Genes: fabB [SF2399] or fabF [SF1099]
   KEGG R04355; MetaNetX MNXR100912

26. Acetyl-CoA ACP transacylase, EC 2.3.1.180, 2.3.1.85, 2.3.1.86, 2.3.1.179, 2.3.1.-, 2.3.1.38, 2.3.1.41
   Acyl carrier protein + Acetyl-CoA ⇌ Acetyl-ACP + CoA  (cytosol)
   Genes: acpP [SF1098] and fabH [SF1095]
   KEGG R01624; MetaNetX MNXR95376

27. Beta-ketoacyl-ACP synthase (2), EC 2.3.1.180
   Acetyl-CoA + H+ + Malonyl-[acyl-carrier protein] → Acetoacetyl-ACP + CO2 + CoA  (cytosol)
   Genes: fabH [SF1095]
   KEGG R10707; MetaNetX MNXR100913

28. Malonyl-ACP decarboxylase, EC 4.1.1.87
   H+ + Malonyl-[acyl-carrier protein] → Acetyl-ACP + CO2  (cytosol)
   Genes: fabB [SF2399]
   KEGG R09482; MetaNetX MNXR101327

29. Acetyl-CoA C-acetyltransferase, EC 2.3.1.9
   2 Acetyl-CoA ⇌ Acetoacetyl-CoA + CoA  (cytosol)
   Genes: fadI [SF2420] or fadA [SF3921]
   Rhea 21038, 21037; KEGG R00238; MetaNetX MNXR95194

30. 3-hydroxyacyl-CoA dehydrogenase (acetoacetyl-CoA), EC 1.1.1.35
   Acetoacetyl-CoA + H+ + NADH ⇌ (S)-3-Hydroxybutanoyl-CoA + NAD+  (cytosol)
   Genes: fadB [SF3922] or fadJ [SF2419]
   Rhea 30801, 30802; KEGG R01975; MetaNetX MNXR100541

31. 3-hydroxyacyl-CoA dehydrogenase (acetoacetyl-CoA), EC 1.1.1.35
   (S)-3-Hydroxybutanoyl-CoA + NAD+ → Acetoacetyl-CoA + H+ + NADH  (cytosol)
   Genes: fadB [SF3922] or fadJ [SF2419]
   Rhea 30801, 30802; KEGG R01975; MetaNetX MNXR100541

32. Acetyl-CoA C-acyltransferase (butanoyl-CoA) (r), EC 2.3.1.9, 2.3.1.16
   Acetyl-CoA + Butanoyl-CoA ⇌ 3-Oxohexanoyl-CoA + CoA  (cytosol)
   Genes: fadI [SF2420] or fadA [SF3921]
   Rhea 31114, 31113; KEGG R01177; MetaNetX MNXR95196

33. 3-hydroxyacyl-CoA dehydrogenase (3-oxohexanoyl-CoA), EC 1.1.1.35, 1.1.1.211
   3-Oxohexanoyl-CoA + H+ + NADH ⇌ (S)-3-Hydroxyhexanoyl-CoA + NAD+  (cytosol)
   Genes: fadB [SF3922] or fadJ [SF2419]
   Rhea 31145, 31144; KEGG R04748; MetaNetX MNXR100543

34. 3-hydroxyacyl-CoA dehydrogenase (3-oxohexanoyl-CoA), EC 1.1.1.35, 1.1.1.211
   (S)-3-Hydroxyhexanoyl-CoA + NAD+ → 3-Oxohexanoyl-CoA + H+ + NADH  (cytosol)
   Genes: fadB [SF3922] or fadJ [SF2419]
   Rhea 31145, 31144; KEGG R04748; MetaNetX MNXR100543

35. Acetyl-CoA C-acyltransferase (hexanoyl-CoA) (r), EC 2.3.1.9
   Acetyl-CoA + Hexanoyl-CoA (n-C6:0CoA) ⇌ 3-Oxooctanoyl-CoA + CoA  (cytosol)
   Genes: fadI [SF2420] or fadA [SF3921]
   MetaNetX MNXR95197

36. 3-hydroxyacyl-CoA dehydrogenase (3-oxooctanoyl-CoA), EC 1.1.1.35, 1.1.1.211
   3-Oxooctanoyl-CoA + H+ + NADH ⇌ (S)-3-Hydroxyoctanoyl-CoA + NAD+  (cytosol)
   Genes: fadB [SF3922] or fadJ [SF2419]
   Rhea 31196, 31198; KEGG R04745; MetaNetX MNXR100544

37. 3-hydroxyacyl-CoA dehydrogenase (3-oxooctanoyl-CoA), EC 1.1.1.35, 1.1.1.211
   (S)-3-Hydroxyoctanoyl-CoA + NAD+ → 3-Oxooctanoyl-CoA + H+ + NADH  (cytosol)
   Genes: fadJ [SF2419] or fadB [SF3922]
   Rhea 31196, 31198; KEGG R04745; MetaNetX MNXR100544

38. Acetyl-CoA C-acyltransferase (octanoyl-CoA) (r), EC 2.3.1.9, 2.3.1.16
   Acetyl-CoA + Octanoyl-CoA (n-C8:0CoA) ⇌ 3-Oxodecanoyl-CoA + CoA  (cytosol)
   Genes: fadI [SF2420] or fadA [SF3921]
   Rhea 31087, 31089; KEGG R03778; MetaNetX MNXR95198

39. 3-hydroxyacyl-CoA dehydrogenase (3-oxodecanoyl-CoA), EC 1.1.1.35, 1.1.1.211
   3-Oxodecanoyl-CoA + H+ + NADH ⇌ (S)-3-Hydroxydecanoyl-CoA + NAD+  (cytosol)
   Genes: fadB [SF3922] or fadJ [SF2419]
   Rhea 31190, 31187; KEGG R04743; MetaNetX MNXR100545

40. 3-hydroxyacyl-CoA dehydrogenase (3-oxodecanoyl-CoA), EC 1.1.1.35, 1.1.1.211
   (S)-3-Hydroxydecanoyl-CoA + NAD+ → 3-Oxodecanoyl-CoA + H+ + NADH  (cytosol)
   Genes: fadB [SF3922] or fadJ [SF2419]
   Rhea 31190, 31187; KEGG R04743; MetaNetX MNXR100545

41. Acetyl-CoA C-acyltransferase (decanoyl-CoA) (r), EC 2.3.1.9
   Acetyl-CoA + Decanoyl-CoA (n-C10:0CoA) ⇌ 3-Oxododecanoyl-CoA + CoA  (cytosol)
   Genes: fadI [SF2420] or fadA [SF3921]
   MetaNetX MNXR95199

42. 3-hydroxyacyl-CoA dehydrogenase (3-oxododecanoyl-CoA), EC 1.1.1.35, 1.1.1.211
   3-Oxododecanoyl-CoA + H+ + NADH ⇌ (S)-3-Hydroxydodecanoyl-CoA + NAD+  (cytosol)
   Genes: fadB [SF3922] or fadJ [SF2419]
   Rhea 31182, 31181; KEGG R04741; MetaNetX MNXR100546

43. 3-hydroxyacyl-CoA dehydrogenase (3-oxododecanoyl-CoA), EC 1.1.1.35, 1.1.1.211
   (S)-3-Hydroxydodecanoyl-CoA + NAD+ → 3-Oxododecanoyl-CoA + H+ + NADH  (cytosol)
   Genes: fadB [SF3922] or fadJ [SF2419]
   Rhea 31182, 31181; KEGG R04741; MetaNetX MNXR100546

44. Acetyl-CoA C-acyltransferase (dodecanoyl-CoA) (r), EC 2.3.1.9, 2.3.1.16
   Acetyl-CoA + Dodecanoyl-CoA (n-C12:0CoA) ⇌ 3-Oxotetradecanoyl-CoA + CoA  (cytosol)
   Genes: fadI [SF2420] or fadA [SF3921]
   Rhea 31093, 31094; KEGG R03858; MetaNetX MNXR95201

45. 3-hydroxyacyl-CoA dehydrogenase (3-oxotetradecanoyl-CoA), EC 1.1.1.35, 1.1.1.211
   3-Oxotetradecanoyl-CoA + H+ + NADH ⇌ (S)-3-Hydroxytetradecanoyl-CoA + NAD+  (cytosol)
   Genes: fadB [SF3922] or fadJ [SF2419]
   Rhea 31169, 31167; KEGG R04739; MetaNetX MNXR100547

46. 3-hydroxyacyl-CoA dehydrogenase (3-oxotetradecanoyl-CoA), EC 1.1.1.35, 1.1.1.211
   (S)-3-Hydroxytetradecanoyl-CoA + NAD+ → 3-Oxotetradecanoyl-CoA + H+ + NADH  (cytosol)
   Genes: fadB [SF3922] or fadJ [SF2419]
   Rhea 31169, 31167; KEGG R04739; MetaNetX MNXR100547

47. Acetyl-CoA C-acyltransferase (tetradecanoyl-CoA) (r), EC 2.3.1.9, 2.3.1.16, 2.3.1.155
   Acetyl-CoA + Tetradecanoyl-CoA (n-C14:0CoA) ⇌ 3-Oxohexadecanoyl-CoA + CoA  (cytosol)
   Genes: fadI [SF2420] or fadA [SF3921]
   Rhea 18163, 18164; KEGG R03991; MetaNetX MNXR95203

48. 3-hydroxyacyl-CoA dehydrogenase (3-oxohexadecanoyl-CoA), EC 1.1.1.35, 1.1.1.211
   3-Oxohexadecanoyl-CoA + H+ + NADH ⇌ (S)-3-Hydroxyhexadecanoyl-CoA + NAD+  (cytosol)
   Genes: fadB [SF3922] or fadJ [SF2419]
   Rhea 31161, 31160; KEGG R04737; MetaNetX MNXR100548

49. 3-hydroxyacyl-CoA dehydrogenase (3-oxohexadecanoyl-CoA), EC 1.1.1.35, 1.1.1.211
   (S)-3-Hydroxyhexadecanoyl-CoA + NAD+ → 3-Oxohexadecanoyl-CoA + H+ + NADH  (cytosol)
   Genes: fadB [SF3922] or fadJ [SF2419]
   Rhea 31161, 31160; KEGG R04737; MetaNetX MNXR100548

50. Acetyl-CoA acyltransferase (hexadecanoyl-CoA), (r)
   3-Oxooctadecanoyl-CoA + CoA ⇌ Acetyl-CoA + Palmitoyl-CoA (n-C16:0CoA)  (cytosol)
   Genes: fadI [SF2420] or fadA [SF3921]
   Rhea 35282, 35280; MetaNetX MNXR95204

51. 3-hydroxyacyl-CoA dehydrogenase (3-oxooctadecanoyl-CoA), peroxisomal, EC 1.1.1.35
   3-Oxooctadecanoyl-CoA + H+ + NADH ⇌ (S)-3-Hydroxyoctadecanoyl-CoA + NAD+  (cytosol)
   Genes: fadB [SF3922] or fadJ [SF2419]
   MetaNetX MNXR100549

52. 3-hydroxyacyl-CoA dehydrogenase (3-oxooctadecanoyl-CoA), EC 1.1.1.35
   (S)-3-Hydroxyoctadecanoyl-CoA + NAD+ → 3-Oxooctadecanoyl-CoA + H+ + NADH  (cytosol)
   Genes: fadB [SF3922] or fadJ [SF2419]
   MetaNetX MNXR100549

Subsystem: Membrane Lipid Metabolism